MNXR180331: 5-Amino-1-(5-phospho-D-ribosyl)imidazole transport between the cytosol and chloroplast

Reaction: 5-amino-1-(5-phospho-beta-D-ribosyl)imidazole (MNXM1105983) [side 1] = 5-amino-1-(5-phospho-beta-D-ribosyl)imidazole (MNXM1105983) [side 2]
Mass and charge balanced. Transport between compartments.
Compounds:
- 5-amino-1-(5-phospho-beta-D-ribosyl)imidazole (MNXM1105983; chebi:137981), C8H13N3O7P, charge -1, SMILES NC1=C[NH+]=CN1[C@@H]1O[C@H](COP(=O)([O-])[O-])[C@@H](O)[C@H]1O

The same reaction in each source database:
- BiGG AIRt_h (5-Amino-1-(5-phospho-D-ribosyl)imidazole transport between the cytosol and chloroplast): 5-amino-1-(5-phospho-D-ribosyl)imidazole [chloroplast] = 5-amino-1-(5-phospho-D-ribosyl)imidazole [cytosol]
- BiGG AIRth (AIR transport, chloroplast): 5-amino-1-(5-phospho-D-ribosyl)imidazole [chloroplast] + H+ [chloroplast] = 5-amino-1-(5-phospho-D-ribosyl)imidazole [cytosol]
- ModelSEED rxn33535 (AIR transport; TR_met86_c_p): AIR [inside] = AIR [outside]
- ModelSEED rxn33537 (AIR transport; TR_met86_c_m): AIR [inside] = AIR [outside]
